Organism: Homo sapiens
Source: CORUM
Cell line: HEK293 FT cells
Purification: anti tag coimmunoprecipitation
Reference: PMID 29371118

Subunits (2):
- NFKB1 (nuclear factor kappa B subunit 1): Nuclear factor NF-kappa-B p105 subunit
- ANKRD1 (ankyrin repeat domain 1): Ankyrin repeat domain-containing protein 1

Complex: ANKRD1-NFKB1 complex
Functions: cytokine-mediated signaling pathway; innate immune response; regulation of non-canonical NF-kappaB signal transduction
